# Buspirone (INN)
KEGG drug D07593
Also called: Gen-Buspirone (TN)

Properties
  Formula: C21H31N5O2
  Exact mass: 385.2478
  Mol weight: 385.50

Efficacy
  Antianxiety, Minor tranquilizer, Serotonin 5-HT1A receptor agonist

Targets
  HTR1A
  DRD2

Pathways of the targets
  Neuroactive ligand-receptor interaction (hsa04080)
  Serotonergic synapse (hsa04726)
  Dopaminergic synapse (hsa04728)

Class
  Neuropsychiatric agent
  DG01483  5-HT1A-receptor agonist

Classification
  Anatomical Therapeutic Chemical (ATC) classification > N NERVOUS SYSTEM > N05 PSYCHOLEPTICS > N05B ANXIOLYTICS > N05BE Azaspirodecanedione derivatives > N05BE01 Buspirone
  Drug groups > Neuropsychiatric agent > DG01483  5-HT1A-receptor agonist > DG00913  Buspirone
  Target-based classification of drugs > G Protein-coupled receptors > Rhodopsin family > Dopamine > DRD2
  Target-based classification of drugs > G Protein-coupled receptors > Rhodopsin family > Serotonin > HTR1A

Comment
  Buspirone derivative
  Same as: C06861
  ATC code: N05BE01
  Chemical structure group: DG00913
  Product (DG00913): D00702<US>

Cross-references
  CAS: 36505-84-7
  PubChem: 51091905
  PDB-CCD: YLX[PDBj]
  LigandBox: D07593
  NIKKAJI: J19.752A
